Organism: Homo sapiens
EC: 3.4.21.37
Specific function: Modifies the functions of natural killer cells, monocytes and granulocytes. Inhibits C5a-dependent neutrophil enzyme release and chemotaxis (PubMed:15140022). Capable of killing E.coli but not S.aureus in vitro; digests outer membrane protein A (ompA) in E.coli and K.pneumoniae (PubMed:10947984).
Domains: Trypsin (PF00089)

Associated metabolites
Elastin

Pathways
Neutrophil extracellular trap formation (map04613); Systemic lupus erythematosus (map05322); Transcriptional misregulation in cancer (map05202)

Gene Ontology
Biological process: protein catabolic process; positive regulation of interleukin-8 production; neutrophil degranulation; negative regulation of interleukin-8 production; phagocytosis; response to yeast; positive regulation of immune response; defense response to bacterium; positive regulation of smooth muscle cell proliferation; negative regulation of chemotaxis; positive regulation of leukocyte tethering or rolling; neutrophil-mediated killing of gram-negative bacterium; neutrophil-mediated killing of fungus; positive regulation of MAP kinase activity; negative regulation of chemokine production; leukocyte migration involved in inflammatory response; extracellular matrix disassembly; biosynthetic process of antibacterial peptides active against Gram-negative bacteria; antimicrobial humoral response; acute inflammatory response to antigenic stimulus; response to lipopolysaccharide; negative regulation of transcription from RNA polymerase II promoter; proteolysis; cellular calcium ion homeostasis; negative regulation of inflammatory response; response to UV
Cellular component: extracellular space; cell surface; extracellular vesicular exosome; extracellular region; specific granule lumen; phagocytic vesicle; cytoplasm; transcriptional repressor complex; azurophil granule lumen; collagen-containing extracellular matrix; secretory granule
Molecular function: transcription corepressor activity; serine-type endopeptidase activity; heparin binding; peptidase activity; endopeptidase activity; protease binding; cytokine binding

References
PMID 19159218, PMID 15489334, PMID 3479752, PMID 2902087, PMID 2775493, PMID 2322278, PMID 2822677, PMID 3550808, PMID 2501794, PMID 7897245, PMID 3422232, PMID 2462434, PMID 1859409, PMID 15140022, PMID 14673143, PMID 2911584, PMID 3391280, PMID 3640709, PMID 10581030, PMID 11001877, PMID 11675333, PMID 12091371, PMID 17436313, PMID 21269460, PMID 25944712, PMID 10947984, PMID 14962902, PMID 18946670, PMID 19036076, PMID 19415009, PMID 20220065, PMID 19927291, PMID 20803142, PMID 21425445, PMID 23463630

Protein: Neutrophil elastase (gene ELANE, UniProt P08246, HMDBP13378); also called Bone marrow serine protease, Elastase-2, Human leukocyte elastase, Medullasin, PMN elastase, HLE